# GNAS
Organism: Homo sapiens
Protein name: Protein ALEX

Ligands in cell-cell communication lists:
- CRHR2 (Corticotropin-releasing hormone receptor 2): listed by NicheNet v2